Organism: Corynebacterium efficiens (strain DSM 44549 / YS-314 / AJ 12310 / JCM 11189 / NBRC 100395)

Sub-pathway: 1-deoxy-D-xylulose 5-phosphate from D-glyceraldehyde 3-phosphate and pyruvate
Step 1 of 1: 1-deoxy-D-xylulose-5-phosphate synthase, gene dxs (CE1796), UniProt Q8FPI2, EC 2.2.1.7
  D-glyceraldehyde 3-phosphate + pyruvate + H(+) = 1-deoxy-D-xylulose 5-phosphate + CO2 [RHEA:12605]
  Cofactors: Mg(2+), thiamine diphosphate
  Function: Catalyzes the acyloin condensation reaction between C atoms 2 and 3 of pyruvate and glyceraldehyde 3-phosphate to yield 1-deoxy-D-xylulose-5-phosphate (DXP).
  Evidence for the pathway: by sequence model

Pathway: 1-deoxy-D-xylulose 5-phosphate biosynthesis (metabolic intermediate biosynthesis) in Corynebacterium efficiens (strain DSM 44549 / YS-314 / AJ 12310 / JCM 11189 / NBRC 100395).
